New blood-based RNA signature (R9), for monitoring effectiveness of tuberculosis treatment in a South Indian longitudinal cohort
A new blood-based RNA signature (R9), for monitoring effectiveness of tuberculosis treatment in a South Indian longitudinal cohort. Chandrani Thakur, et al. iScience. 2022 Feb 18;25(2):103745. PMC8800112, F3

The response network of TB0 vs.TRThe response network of TB0 vs. TR showing the top-ranked perturbations which form a connected subnetwork and are common between discovery datasets (GSE89403-Thompson and GSE122485-Sambarey). Genes belonging to same functional category are clustered into uniquely color-coded modules. Significantly enriched (q-value < 0.05) pathway information from the Reactome database for these modules is also indicated. The network is provided in B.∗Steps required to carry out network analysis along with the scripts are detailed in , S2, and S3.

Text mining of the figure suggests these Homo sapiens genes: APP, SNCA, BATF2, BCL6, TRIM2, SOCS3, MMP9, CD274, ANXA3, SDC1, POR, TNF, UNK, CD4
